A KEGG ortholog group

Diseases
  Autosomal recessive intellectual developmental disorder (H00768)
  Autosomal dominant intellectual developmental disorder (H00773)

Functional classification
  KEGG Orthology (KO) > Brite Hierarchies > Protein families: signaling and cellular processes > Lectins
  Lectins > L-type lectins

This ortholog is lectin, mannose-binding 2-like.
KEGG ortholog K10083
Symbol: LMAN2L, VIPL

Genes in model organisms
  Homo sapiens (human): LMAN2L
  Mus musculus (house mouse): Lman2l
  Rattus norvegicus (rat): Lman2l
  Danio rerio (zebrafish): lman2la, lman2lb

References
  Neve EP et al. VIPL, a VIP36-like membrane protein with a putative function in the export of glycoproteins from the endoplasmic reticulum. Exp Cell Res 288:70-83 (2003) doi:10.1016/s0014-4827(03)00161-7
